MNXR166140: reaction in the MetaNetX namespace

Reaction: reduced [NADPH--hemoprotein reductase] + ent-kaur-16-en-19-ol + O2 = oxidized [NADPH--hemoprotein reductase] + ent-kaur-16-en-19-al + 2 H2O
Not balanced or not checked.

The same reaction in each source database:
- Rhea 21304: ent-kaur-16-en-19-ol + reduced [NADPH--hemoprotein reductase] + O2 = ent-kaur-16-en-19-al + oxidized [NADPH--hemoprotein reductase] + 2 H2O + H(+)
